Pcdhgb1 (MGI:MGI:1935169)
Organism: Mus musculus
Type: Gene Ontology causal activity model

Annotated activities:
- Pcdhgb1 has protein binding; input Pcdha4 [PMID 15347688]
- Pcdhgb1 has protein binding; input Pcdha7 [PMID 15347688]
- Pcdhgb1 has protein binding; input Stmn2 [PMID 15581637]
Other statements:
- Pcdhgb1 (located in growth cone (part of interneuron; part of spinal cord)) [PMID 15581637]
- Pcdhgb1 (located in membrane) [PMID 15347688]